myb-related protein A
KEGG ortholog K09421
Symbol: MYBL1, A-MYB

Functional classification:
  KEGG Orthology (KO) > Brite Hierarchies > Protein families: genetic information processing > Transcription factors
  Transcription factors > Eukaryotic type > Helix-turn-helix > Tryptophan clusters Myb, Myb-factors

Genes in model organisms:
  Homo sapiens (human): MYBL1
  Mus musculus (house mouse): Mybl1
  Rattus norvegicus (rat): Mybl1
  Danio rerio (zebrafish): mybl1

Cross-references:
  GO: 0001077

References:
  Nomura N et al. Isolation of human cDNA clones of myb-related genes, A-myb and B-myb. Nucleic Acids Res 16:11075-89 (1988) PMID:3060855
  Ma XP and Calabretta B. DNA binding and transactivation activity of A-myb, a c-myb-related gene. Cancer Res 54:6512-6 (1994) PMID:7987850
